Complex: c-Jun-ATF3 complex
Species: Homo sapiens
Database: CORUM
Synonyms: JUN-ATF3 complex
Functions: regulation of DNA-templated transcription
Disease: OMIM:114480 Breast cancer
Cell line: MDA-MB-231 cells
Purification: coimmunoprecipitation
Reference: PMID 27751807

Subunits (2):
- ATF3 (activating transcription factor 3): Cyclic AMP-dependent transcription factor ATF-3
- JUN (Jun proto-oncogene, AP-1 transcription factor subunit): Transcription factor Jun
